Organism: Methanocaldococcus jannaschii (strain ATCC 43067 / DSM 2661 / JAL-1 / JCM 10045 / NBRC 100440) (Methanococcus jannaschii)

Sub-pathway: IMP from hypoxanthine
Step 1 of 1: Hypoxanthine/guanine phosphoribosyltransferase, gene hpt (MJ1655), UniProt Q59049, EC 2.4.2.8
  IMP + diphosphate = hypoxanthine + 5-phospho-alpha-D-ribose 1-diphosphate [RHEA:17973]
  GMP + diphosphate = guanine + 5-phospho-alpha-D-ribose 1-diphosphate [RHEA:25424]
  Location: Cytoplasm
  Function: Catalyzes a salvage reaction resulting in the formation of IMP that is energically less costly than de novo synthesis.
  Evidence for the pathway: by sequence model

Pathway: IMP biosynthesis via salvage pathway (purine metabolism) in Methanocaldococcus jannaschii (strain ATCC 43067 / DSM 2661 / JAL-1 / JCM 10045 / NBRC 100440) (Methanococcus jannaschii).
